AGBL5 (ATP/GTP binding protein-like 5)
Signalling relations curated in SPIKE. Organism: Homo sapiens.

- Upstream: MYC activates (+) AGBL5 by transcription regulation. MYC putative target genes [Zeller 2006, PMID 17093053]